SBML model, repository marinaEM/Hipathia_IFN1_Renin-Angiotensin_analysis: 939

Organism: Homo sapiens


Species
- TGFB/TGFBR_complex: symbol csa11; levels 0-1; refseq NM_000660; GeneID 7040; hgnc 11766; hgnc TGFB1; UniProt P01137 TGFB1; Ensembl ENSG00000105329; EC 2.7.11.30; refseq NM_001024847
- SMAD1/5/8_complex: symbol csa3; levels 0-1; hgnc 6767; GeneID 4086; UniProt Q15797 SMAD1; Ensembl ENSG00000170365; hgnc SMAD1; refseq NM_005900; hgnc 6774; GeneID 4093
- E3_space_ubiquitin_space_ligase_space_complex_complex: symbol csa9; levels 0-1; fixed; UniProt P62877 RBX1; EC 2.3.2.27; refseq NM_014248; EC 2.3.2.32; hgnc 9928; hgnc RBX1; GeneID 9978; Ensembl ENSG00000100387
- SMAD2/3_complex: symbol csa5; levels 0-1; Ensembl ENSG00000175387; hgnc 6768; GeneID 4087; UniProt Q15796 SMAD2; hgnc SMAD2; refseq NM_005901; hgnc 6769; GeneID 4088
- BMPR1/2/ACTR2_complex: symbol csa7; levels 0-1; fixed; GeneID 659; Ensembl ENSG00000204217; hgnc 1078; EC 2.7.11.30; UniProt Q13873 BMPR2; refseq NM_001204; hgnc BMPR2; hgnc 169
- PP2A_complex: symbol csa16; levels 0-1; GeneID 5518; UniProt P30153 PPP2R1A; refseq NM_014225; hgnc 9302; hgnc PPP2R1A; Ensembl ENSG00000105568; GeneID 5515; Ensembl ENSG00000113575
- E: symbol sa69; levels 0-1; fixed; UniProt P59637 E; GeneID 1489671; hgnc E
- Orf8: symbol sa72; levels 0-1; fixed; UniProt Q80H93; UniProt Q7TFA0; GeneID 1489677; GeneID 1489676
- Nsp7b_default_compartment: symbol sa64; levels 0-1; fixed; UniProt Q7TFA1; GeneID 1489675
- Orf3a: symbol sa65; levels 0-1; fixed; UniProt P59632; GeneID 1489669
- Nsp7b_cell: symbol sa70; levels 0-1; fixed; UniProt Q7TFA1; GeneID 1489675
- Orf7a: symbol sa84; levels 0-1; fixed; UniProt P59635; GeneID 1489674
- MAPK3: symbol sa18; levels 0-1; fixed; EC 2.7.11.24; Ensembl ENSG00000102882; hgnc 6877; hgnc MAPK3; refseq NM_001040056; GeneID 5595; UniProt P27361 MAPK3
- ACVR1: symbol sa44; levels 0-1; fixed; GeneID 90; hgnc 171; EC 2.7.11.30; UniProt Q04771 ACVR1; hgnc ACVR1; refseq NM_001105; Ensembl ENSG00000115170
- RHOA: symbol sa38; levels 0-1; hgnc 667; refseq NM_001664; Ensembl ENSG00000067560; EC 3.6.5.2; GeneID 387; UniProt P61586 RHOA; hgnc RHOA
- ACVR1B: symbol sa45; levels 0-1; fixed; hgnc ACVR1B; UniProt P36896 ACVR1B; EC 2.7.11.30; GeneID 91; hgnc 172; Ensembl ENSG00000135503; refseq NM_020328
- BAMBI: symbol sa33; levels 0-1; fixed; UniProt Q13145 BAMBI; refseq NM_012342; Ensembl ENSG00000095739; hgnc BAMBI; GeneID 25805; hgnc 30251
- RPS6KB1_empty: symbol sa40; levels 0-1; hgnc 10436; UniProt P23443 RPS6KB1; EC 2.7.11.1; GeneID 6198; Ensembl ENSG00000108443; hgnc RPS6KB1; refseq NM_003161
- LTBP1: symbol sa7; levels 0-1; fixed; refseq NM_206943; hgnc LTBP1; GeneID 4052; UniProt Q14766 LTBP1; hgnc 6714; Ensembl ENSG00000049323
- Nsp7: symbol sa76; levels 0-1; fixed; UniProt Q7TFA1; GeneID 1489675
- Modulation_space_of_space_cell_space_cycle_phenotype: symbol sa55; levels 0-1; GO:0000074

Logical rules
- TGFB/TGFBR_complex: level 1 if sa72 = 1 and sa7 = 0 and sa33 = 0; otherwise 0
   inputs: LTBP1 (inhibits), BAMBI (inhibits), Orf8 (activates)
- SMAD1/5/8_complex: level 1 if (csa7 = 1 or sa65 = 1 or sa70 = 1 or sa69 = 1) and sa33 = 0 and sa18 = 0; otherwise 0
   inputs: BAMBI (inhibits), BMPR1/2/ACTR2_complex (activates), MAPK3 (inhibits), Orf3a (activates), Nsp7b_cell (activates), E (activates)
- SMAD2/3_complex: level 1 if (csa11 = 1 or sa44 = 1 or sa45 = 1 or sa65 = 1 or sa64 = 1) and sa33 = 0 and csa9 = 0 and sa18 = 0; otherwise 0
   inputs: BAMBI (inhibits), E3_space_ubiquitin_space_ligase_space_complex_complex (inhibits), TGFB/TGFBR_complex (activates), ACVR1 (activates), ACVR1B (activates), MAPK3 (inhibits), Orf3a (activates), Nsp7b_default_compartment (activates)
- PP2A_complex: level 1 if csa11 = 1 or sa84 = 1; otherwise 0
   inputs: TGFB/TGFBR_complex (activates), Orf7a (activates)
- RHOA: level 1 if csa11 = 1 or sa76 = 1; otherwise 0
   inputs: TGFB/TGFBR_complex (activates), Nsp7 (activates)
- RPS6KB1_empty: level 1 if csa16 = 1; otherwise 0
   inputs: PP2A_complex (activates)
- Modulation_space_of_space_cell_space_cycle_phenotype: level 1 if csa5 = 1 or csa3 = 1; otherwise 0
   inputs: SMAD2/3_complex (activates), SMAD1/5/8_complex (activates)